FOLH1: innate immunity interactions
Curated in InnateDB. Organism: Homo sapiens.

FOLH1 interacts with AR (physical association; FOLH1 dna). chromatin immunoprecipitation assay, epithelial cell, prostate cancer cell line, PMID 12890669
FOLH1 interacts with EGR1 (transcriptional regulation; EGR1 dna, FOLH1 dna). chromatin immunoprecipitation assay, epithelial cell, prostate cancer cell line, PMID 12890669